Curated chemical-gene interactions, Comparative Toxicogenomics Database
Organism: Mus musculus

The compound results in increased expression of mRNA:
- Cyp1a1, Cyp1a2, Cyp2b10, Cyp3a11, Gstm3, Nqo1, Sult2a1, Ugt1a1 (PMID 31181217)
- Eif4e (PMID 34453960)

The compound results in increased expression of protein:
- Cyp1a1, Cyp1a2, Cyp2b10 (PMID 31181217)
- Tnf (PMID 34453960)

The compound results in decreased expression of mRNA:
- Becn1, Nlgn1, Shank3 (PMID 34453960)

The compound results in increased activity of protein:
- Cyp1a2 (PMID 8001243)
- Nr1i3 (PMID 31181217)

The compound results in increased phosphorylation of protein:
- Akt1 (PMID 34453960)

The compound results in decreased expression of protein:
- Pou5f1 (PMID 21111795)

Interactions in context:
- [the compound co-treated with fluoranthene co-treated with pyrene] results in increased expression of AHR mRNA (PMID 37888695)
- Sirolimus inhibits the reaction [the compound results in decreased expression of BECN1 mRNA] (PMID 34453960)
- CYP1A1 protein results in increased metabolism of and results in increased activity of the compound (PMID 19766613)
- [acenaphthylene co-treated with acenaphthene co-treated with dibenzofuran co-treated with fluorene co-treated with the compound co-treated with anthracene] results in increased expression of CYP1A2 mRNA (PMID 7750161)
- CYP1A2 protein results in increased metabolism of and results in increased activity of the compound (PMID 19766613)
- NR1I3 gene mutant form inhibits the reaction [the compound results in increased expression of CYP2B10 mRNA] (PMID 31181217)
- NR1I3 gene mutant form inhibits the reaction [the compound results in increased expression of CYP2B10 protein] (PMID 31181217)
- CYP2E1 protein results in increased metabolism of and results in increased activity of the compound (PMID 19766613)
- NR1I3 gene mutant form inhibits the reaction [the compound results in increased expression of CYP3A11 mRNA] (PMID 31181217)
- NR1I3 gene mutant form inhibits the reaction [the compound results in increased expression of GSTM3 mRNA] (PMID 31181217)
- [the compound co-treated with fluoranthene co-treated with pyrene] results in increased expression of ICAM1 mRNA (PMID 37888695)
- [the compound co-treated with fluoranthene co-treated with pyrene] results in increased expression of ICAM1 protein (PMID 37888695)
- [the compound co-treated with fluoranthene co-treated with pyrene] results in increased expression of IFNG protein (PMID 37888695)
- [the compound co-treated with fluoranthene co-treated with pyrene] results in increased expression of IL1B protein (PMID 37888695)
- [the compound co-treated with fluoranthene co-treated with pyrene] results in increased expression of IL6 protein (PMID 37888695)
- [the compound co-treated with fluoranthene co-treated with pyrene] results in increased expression of NFE2L2 mRNA (PMID 37888695)
- the compound binds to and results in increased activity of NR1I2 protein (PMID 33049310)
- NR1I3 gene mutant form inhibits the reaction [the compound results in increased expression of SULT2A1 mRNA] (PMID 31181217)
- NR1I3 gene mutant form inhibits the reaction [the compound results in increased expression of UGT1A1 mRNA] (PMID 31181217)
- the compound affects the reaction [Tretinoin results in decreased expression of POU5F1 protein] (PMID 21111795)
- [the compound co-treated with fluoranthene co-treated with pyrene] results in increased expression of RELA mRNA (PMID 37888695)
- [the compound co-treated with fluoranthene co-treated with pyrene] results in increased expression of SELE mRNA (PMID 37888695)
- Sirolimus inhibits the reaction [the compound results in decreased expression of SHANK3 mRNA] (PMID 34453960)
- [the compound co-treated with fluoranthene co-treated with pyrene] results in increased expression of TNF protein (PMID 37888695)
- [the compound co-treated with fluoranthene co-treated with pyrene] results in increased expression of VCAM1 mRNA (PMID 37888695)
- [the compound co-treated with fluoranthene co-treated with pyrene] results in increased expression of VCAM1 protein (PMID 37888695)

Effects on cell and tissue processes:
- the compound results in decreased exploration behavior (PMID 34453960)
- Vitamin E affects the reaction [the compound results in decreased exploration behavior] (PMID 34453960)
- NR1I3 gene mutant form inhibits the reaction [the compound results in increased glutathione metabolic process], in Liver (PMID 31181217)
- NR1I3 gene mutant form inhibits the reaction [[the compound results in increased glutathione metabolic process] which results in decreased abundance of Glutathione], in Liver (PMID 31181217)
- the compound affects glutathione metabolic process, in Brain (PMID 34453960)
- [the compound affects glutathione metabolic process] which results in decreased abundance of Glutathione, in Brain (PMID 34453960)
- the compound results in increased glutathione metabolic process, in Liver (PMID 31181217)
- [the compound results in increased glutathione metabolic process] which results in decreased abundance of Glutathione, in Liver (PMID 31181217)
- the compound affects hippocampus development, in CA1 Region, Hippocampal (PMID 34453960)
- NR1I3 gene mutant form inhibits the reaction [the compound results in increased positive regulation of necrotic cell death], in Liver (PMID 31181217)
- the compound results in increased positive regulation of necrotic cell death, in Liver (PMID 31181217)
- NR1I3 gene mutant form inhibits the reaction [the compound results in increased positive regulation of protein localization to nucleus], in Liver (PMID 31181217)
- NR1I3 gene mutant form inhibits the reaction [[the compound results in increased positive regulation of protein localization to nucleus] which affects the localization of NR1I3 protein], in Liver (PMID 31181217)
- the compound results in increased positive regulation of protein localization to nucleus, in Liver (PMID 31181217)
- [the compound results in increased positive regulation of protein localization to nucleus] which affects the localization of NR1I3 protein, in Liver (PMID 31181217)
- the compound affects reactive oxygen species metabolic process, in Brain (PMID 34453960)
- [the compound affects reactive oxygen species metabolic process] which results in increased abundance of Reactive Oxygen Species, in Brain (PMID 34453960)
- Vitamin E inhibits the reaction [[the compound affects reactive oxygen species metabolic process] which results in increased abundance of Reactive Oxygen Species], in Brain (PMID 34453960)
- the compound results in decreased social behavior (PMID 34453960)

Compound: phenanthrene (MeSH C031181)
